# PML
Type: protein
Organism: Homo sapiens
Identifier: P29590
Protein name: Protein PML

Curated causal relations that act on it:
- ERK1/2 (protein family: MAPK3, MAPK1) up-regulates PML by phosphorylation.
  Evidence (PMID 15093545; Homo sapiens, leukemia cell; The effect has been demonstrated using P29590-4): Phosphorylation of pml by mitogen-activated protein kinases plays a key role in arsenic trioxide-mediated apoptosis.
- Gbeta (protein family: GNB5, GNB3, GNB1, GNB2, GNB4) up-regulates PML by phosphorylation.
  Evidence (PMID 15093545; Homo sapiens, leukemia cell; The effect has been demonstrated using P29590-4): Phosphorylation of pml by mitogen-activated protein kinases plays a key role in arsenic trioxide-mediated apoptosis.
- HIPK2 (Homeodomain-interacting protein kinase 2) up-regulates PML by phosphorylation at Ser8 (MEPAPARsPRPQQDP), Ser38 (EGRQPSPsPSPTERA).
  Evidence (PMID 19015637; Homo sapiens): In response to dna damage, hipk2 phosphorylates pml at serines 8 and 38. he n-terminal phosphorylation sites contribute to the dna damage-induced pml sumoylation and are required for the ability of pml to cooperate with hipk2 for the induction of cell death.
- MAPK1 (Mitogen-activated protein kinase 1) up-regulates PML by phosphorylation at Ser527 (PHLDGPPsPRSPVIG), Ser40 (RQPSPSPsPTERAPA), Ser36 (PSEGRQPsPSPSPTE), Thr28 (PTMPPPEtPSEGRQP), Ser530 (DGPPSPRsPVIGSEV), Ser38 (EGRQPSPsPSPTERA).
  Evidence (PMID 15093545; Homo sapiens, leukemia cell; The effect has been demonstrated using P29590-4): We conclude that phosphorylation by map kinase cascades potentiates the antiproliferative functions of pml and helps mediate the proapoptotic effects of as(2)o(3).
  Evidence (PMID 15093545; Homo sapiens, leukemia cell): We report here that as(2)o(3) treatment induces phosphorylation of the pml protein through a mitogen-activated protein (map) kinase pathway. Increased pml phosphorylation is associated with increased sumoylation of pml and increased pml-mediated apoptosis.
- MAPK3 (Mitogen-activated protein kinase 3) up-regulates PML by phosphorylation at Ser530 (DGPPSPRsPVIGSEV).
  Evidence (PMID 15093545; Homo sapiens, leukemia cell; The effect has been demonstrated using P29590-4): Phosphorylation of pml by mitogen-activated protein kinases plays a key role in arsenic trioxide-mediated apoptosis.
- SUMO1 (Small ubiquitin-related modifier 1) up-regulates PML by sumoylation at Lys160 (EAHQWFLkHEARPLA), Lys65 (QQCQAEAkCPKLLPC), Lys490 (QCPRKVIkMESEEGK).
  Evidence (PMID 9756909; Chlorocebus aethiops): We have shown previously that wild type PML, but not PML-RARalpha, is covalently modified by the sentrin family of ubiquitin-like proteins We show that Lys65 in the RING finger domain, Lys160 in the B1 Box, and Lys490 in the nuclear localization signal contributes three major sentrinization sites  Furthermore, the triple substitution mutant is localized predominantly to the nucleoplasm, in contrast to wild type PML, which is localized to the nuclear bodies. Thus, sentrinization of PML, in the context of the RING finger and the B1 box, regulates nuclear body formation.
- SUMO1 (Small ubiquitin-related modifier 1) up-regulates the activity of PML by sumoylation at Lys490 (QCPRKVIkMESEEGK), Lys65 (QQCQAEAkCPKLLPC), Lys160 (EAHQWFLkHEARPLA).
  Evidence (PMID 9756909; Chlorocebus aethiops, COS-7 cell): We have shown previously that wild type PML, but not PML-RARalpha, is covalently modified by the sentrin family of ubiquitin-like proteins  We show that Lys65 in the RING finger domain, Lys160 in the B1 Box, and Lys490 in the nuclear localization signal contributes three major sentrinization sites. The PML mutant with Lys to Arg substitutions in all three sites is expressed normally, but cannot be sentrinized Furthermore, the triple substitution mutant is localized predominantly to the nucleoplasm, in contrast to wild type PML, which is localized to the nuclear bodies.
- Ub:E2 (complex: E2 conjugating enzyme, Ubiquitin) up-regulates the activity of PML by ubiquitination.
  Evidence (PMID 34199813; Homo sapiens): The ubiquitination process is mediated sequentially by three classes of enzymes consisting of a Ub-activating enzyme E1, a Ub-conjugating enzyme E2, and a Ub ligase E3. Ub is first activated by E1 in an adenosine 5′-triphosphate (ATP)-dependent manner t
- CDK1 (Cyclin-dependent kinase 1) down-regulates PML by phosphorylation.
  Evidence (PMID 21840486; Homo sapiens): Here, we show that klhl20, a cullin3 (cul3) substrate adaptor induced by hif-1, coordinates with the actions of cdk1/2 and pin1 to mediate hypoxia-induced pml proteasomal degradation.
- CSNK2A1 (Casein kinase II subunit alpha) down-regulates PML by phosphorylation at Ser518 (PSTSKAVsPPHLDGP), Ser565 (VISSSEDsDAENSSS).
  Evidence (PMID 16873060; Homo sapiens, lung cancer cell): Here we show that ck2 regulates pml protein levels by promoting its ubiquitin-mediated degradation dependent on direct phosphorylation at ser517.
- MAPK7 (Mitogen-activated protein kinase 7) down-regulates PML by phosphorylation.
  Evidence (PMID 20832753; Homo sapiens, leukemia cell): We found that bmk1 interacted with promyelocytic leukemia protein (pml), and inhibited its tumor-suppressor function through phosphorylation.
- MAPK7 (Mitogen-activated protein kinase 7) down-regulates the activity of PML by phosphorylation at Thr409 (ASPEAAStPRDPIDV), Ser403 (AAVSKKAsPEAASTP).
  Evidence (PMID 23730625; Homo sapiens): Big MAP kinase 1 (BMK1) also phosphorylates PML at two sites : S403 and T409. Mutational analysis demonstrated that BMK1 drives suppression of PML directly through its phosphorylation.
- RNF111 (E3 ubiquitin-protein ligase Arkadia) destabilizes PML by polyubiquitination.
  Evidence (PMID 23530056; Homo sapiens, HEK-293 cell): Upon TGF-β induction, interaction of Arkadia with phosphorylated Smad2 triggers degradation of SnoN, whereas upon arsenic treatment, interaction of Arkadia with poly-SUMO in PML nuclear bodies induces degradation of polysumoylated PML together with RNF4.
- RNF4 (E3 ubiquitin-protein ligase RNF4) destabilizes PML by polyubiquitination.
  Evidence (PMID 23530056; Homo sapiens, HEK-293 cell): Upon TGF-β induction, interaction of Arkadia with phosphorylated Smad2 triggers degradation of SnoN, whereas upon arsenic treatment, interaction of Arkadia with poly-SUMO in PML nuclear bodies induces degradation of polysumoylated PML together with RNF4.
- CHEK2 (Serine/threonine-protein kinase Chk2) acts, with unknown effect, on PML by phosphorylation at Ser117 (ESLQRRLsVYRQIVD).
  Evidence (PMID 12402044; Homo sapiens): Hcds1/chk2 phosphorylates pml at ser 117 in vitro. hcds1/chk2 phosphorylates pml in vivo.